Reactions of a pathway with the enzymes measured for them
1. L-Histidine + S-Adenosyl-L-methionine <-> S-Adenosyl-L-homocysteine + N(pai)-Methyl-L-histidine
2. S-Adenosyl-L-methionine + Carnosine <-> S-Adenosyl-L-homocysteine + beta-Alanyl-N(pai)-methyl-L-histidine
   carnosine N-methyltransferase (EC 2.1.1.22): Gallus gallus CARNMT1 (F1N9S8); Homo sapiens CARNMT1 (Q8N4J0); Rattus norvegicus Carnmt1 (Q5BJZ6); Saccharomyces cerevisiae YNL092W (P53934)
3. S-Adenosyl-L-methionine + Histamine <-> S-Adenosyl-L-homocysteine + N-Methylhistamine
   histamine N-methyltransferase (EC 2.1.1.8): Homo sapiens HNMT (P50135); Mus musculus Hnmt (Q91VF2); Rattus rattus Hnmt (Q01984)
   inhibitors (-): Amodiaquine; SK&F 91488
4. Acetyl-CoA + Histamine <-> Coenzyme A + 4-(beta-Acetylaminoethyl)imidazole
5. D-erythro-1-(Imidazol-4-yl)glycerol 3-phosphate <-> H2O + 3-(Imidazol-4-yl)-2-oxopropyl phosphate
6. L-Glutamate + D-erythro-1-(Imidazol-4-yl)glycerol 3-phosphate <-> L-Glutamine + 5'-Phospho-D-1-ribulosylformimine
7. L-Glutamate + 1-(5'-Phosphoribosyl)-5-amino-4-imidazolecarboxamide + D-erythro-1-(Imidazol-4-yl)glycerol 3-phosphate <-> L-Glutamine + N-(5'-Phospho-D-1'-ribulosylformimino)-5-amino-1-(5''-phospho-D-ribosyl)-4-imidazolecarboxamide
   Pentosyltransferases (EC 2.4.2): Saccharomyces cerevisiae HIS7 (P33734)
   Ammonia-lyases (EC 2.4.2 4.3.1): Thermotoga maritima hisF (Q9X0C6), hisH (Q9X0C8)
   inhibitors (-): L-Albizziine; Phosphoarabinitolyl-formimino-AICAR-phosphate; Phosphoribitolyl-formimino-AICAR-phosphate
8. ATP + L-Histidine + tRNA(His) <-> Diphosphate + AMP + L-Histidyl-tRNA(His)
   histidine---tRNA ligase (EC 6.1.1.21): Escherichia coli hisS (P60906), hisS (P60907), hisS (P60908); Salmonella typhimurium hisS (O52765)
9. NH3 + 2-Oxoglutarate <-> H2O + 4-Oxoglutaramate
10. L-Phenylalanine + 2-Oxoglutarate <-> L-Glutamate + Phenylpyruvate
   histidinol-phosphate transaminase (EC 2.6.1.9): Thermotoga maritima hisC (Q9X0D0); Zymomonas mobilis
   tyrosine transaminase (EC 2.6.1.5): Escherichia coli; Rattus norvegicus Tat (P04694); Trypanosoma cruzi P33447
   branched-chain-amino-acid transaminase (EC 2.6.1.42): Bacillus brevis; Methanococcus aeolicus ilvE (A6UWA0)
   aromatic-amino-acid transaminase (EC 2.6.1.57): Bacillus brevis; Methanococcus aeolicus; Saccharomyces cerevisiae ARO8 (P53090); Thermococcus litoralis OCC_04737 (Q9UWK8), OCC_04335 (Q9UWK9)
   aspartate transaminase (EC 2.6.1.1): Bacillus brevis
   cofactors: Pyridoxal phosphate
11. L-Tyrosine + 2-Oxoglutarate <-> L-Glutamate + 3-(4-Hydroxyphenyl)pyruvate
   histidinol-phosphate transaminase (EC 2.6.1.9): Thermotoga maritima hisC (Q9X0D0); Zymomonas mobilis
   tyrosine transaminase (EC 2.6.1.5): Klebsiella pneumoniae tyrB (O85746); Rattus norvegicus Tat (P04694); Thermococcus litoralis OCC_04737 (Q9UWK8), OCC_04335 (Q9UWK9); Trypanosoma cruzi P33447
   branched-chain-amino-acid transaminase (EC 2.6.1.42): Bacillus brevis; Methanococcus aeolicus ilvE (A6UWA0)
   aromatic-amino-acid transaminase (EC 2.6.1.57): Bacillus brevis; Methanococcus aeolicus; Saccharomyces cerevisiae ARO8 (P53090)
   aspartate transaminase (EC 2.6.1.1): Bacillus brevis; Escherichia coli aspC (P00509)
   cofactors: Pyridoxal phosphate
12. L-Histidine + 2-Oxoglutarate <-> L-Glutamate + Imidazol-5-yl-pyruvate
13. L-Histidinol phosphate + 2-Oxoglutarate <-> L-Glutamate + 3-(Imidazol-4-yl)-2-oxopropyl phosphate
   histidinol-phosphate transaminase (EC 2.6.1.9): Thermotoga maritima hisC (Q9X0D0); Zymomonas mobilis
14. Diphosphate + Phosphoribosyl-ATP <-> ATP + 5-Phospho-alpha-D-ribose 1-diphosphate
   ATP phosphoribosyltransferase (EC 2.4.2.17): Arabidopsis thaliana HISN1B (Q8GSJ1), HISN1A (Q9S762)
   inhibitors (-): L-Histidine; Triazolealanine
15. H2O + Phosphoribosyl-ATP <-> Diphosphate + Phosphoribosyl-AMP
16. L-Histidine + Activated methyl group <-> Hercynine
17. L-Glutamate + 5-Formiminotetrahydrofolate <-> 5,6,7,8-Tetrahydrofolate + N-Formimino-L-glutamate
   glutamate formimidoyltransferase (EC 2.1.2.5): Sus scrofa
18. H2O + 4-Imidazolone-5-propanoate <-> N-Formimino-L-glutamate
19. 4-Imidazolone-5-propanoate <-> H2O + Urocanate
20. H2O + 4-Imidazolone-5-propanoate <-> Formylisoglutamate
21. 4-Imidazolone-5-propanoate <-> NH3 + Formate + 4-Oxoglutaramate
22. H2O + L-Histidinol phosphate <-> Phosphate + L-Histidinol
   histidinol-phosphatase (EC 3.1.3.15): Escherichia coli hisB (Q9S5G5)
   cofactors: Co2+; Mg2+; Mn2+; Zn2+
23. H2O + N-Formimino-L-aspartate <-> NH3 + N-Formyl-L-aspartate
24. N-Formimino-L-aspartate <-> H2O + 4-Imidazolone-5-acetate
25. H2O + N1-(5-Phospho-D-ribosyl)-AMP <-> 5-(5-Phospho-D-ribosylaminoformimino)-1-(5-phosphoribosyl)-imidazole-4-carboxamide
26. H2O + Hydantoin-5-propionate <-> N-Carbamyl-L-glutamate
27. L-Cysteine + O2 + Hercynine <-> H2O + S-(Hercyn-2-yl)-L-cysteine S-oxide
   hercynylcysteine S-oxide synthase (EC 1.14.99.51): Neurospora crassa egt-1 (Q7RX33)
   cofactors: Fe2+
28. Reduced acceptor + S-(Hercyn-2-yl)-L-cysteine S-oxide <-> Pyruvate + NH3 + Acceptor + Ergothioneine
   hercynylcysteine S-oxide lyase (EC 4.4.1.36): Neurospora crassa egt-2 (A7UX13)
   cofactors: Pyridoxal phosphate
29. ATP + beta-Alanine + N(pai)-Methyl-L-histidine <-> H2O + Diphosphate + AMP + beta-Alanyl-N(pai)-methyl-L-histidine
30. ATP + beta-Alanine + N(pai)-Methyl-L-histidine <-> Diphosphate + AMP + beta-Alanyl-N(pai)-methyl-L-histidine
31. H2O + beta-Alanyl-N(pai)-methyl-L-histidine <-> beta-Alanine + N(pai)-Methyl-L-histidine
32. H2O + O2 + N-Methylhistamine <-> NH3 + H2O2 + Methylimidazole acetaldehyde
33. H2O + N-(5'-Phospho-D-1'-ribulosylformimino)-5-amino-1-(5''-phospho-D-ribosyl)-4-imidazolecarboxamide <-> 1-(5'-Phosphoribosyl)-5-amino-4-imidazolecarboxamide + 5'-Phospho-D-1-ribulosylformimine
34. L-Glutamate + CO2 + NH3 <-> H2O + N-Carbamyl-L-glutamate
35. Imidazol-5-yl-pyruvate <-> CO2 + Imidazole-4-acetaldehyde
36. NADH + H+ + Imidazol-5-yl-pyruvate <-> NAD+ + Imidazole lactate
37. ATP + H2O + 5-Phospho-alpha-D-ribose 1-diphosphate + Imidazole-4-acetate <-> ADP + Phosphate + Diphosphate + 1-(5-Phosphoribosyl)imidazole-4-acetate
38. H2O + Phosphoribosyl-AMP <-> 5-(5-Phospho-D-ribosylaminoformimino)-1-(5-phosphoribosyl)-imidazole-4-carboxamide
39. H2O + N-Formimino-L-glutamate <-> L-Glutamate + Formamide
40. H2O + N-Formimino-L-glutamate <-> NH3 + N-Formyl-L-glutamate
   formimidoylglutamate deiminase (EC 3.5.3.13): Pseudomonas aeruginosa hutF (Q9HU77)
   cofactors: Cd2+; Cu2+; Ni2+; Zn2+
41. H2O + Formylisoglutamate <-> Isoglutamate
42. NAD+ + L-Histidinol <-> NADH + H+ + L-Histidinal
43. H2O + N-Formyl-L-aspartate <-> L-Aspartate + Formate
44. 5-(5-Phospho-D-ribosylaminoformimino)-1-(5-phosphoribosyl)-imidazole-4-carboxamide <-> N-(5'-Phospho-D-1'-ribulosylformimino)-5-amino-1-(5''-phospho-D-ribosyl)-4-imidazolecarboxamide
   1-(5-phosphoribosyl)-5-[(5-phosphoribosylamino)methylideneamino]imidazole-4-carboxamide isomerase (EC 5.3.1.16): Escherichia coli hisA (P10371); Streptomyces coelicolor priA (P16250); Thermotoga maritima hisA (Q9X0C7)
45. Ergothioneine <-> Trimethylamine + Thiourocanic acid
46. Ergothioneine <-> Hercynine
47. ATP + L-Histidine + beta-Alanine <-> Diphosphate + AMP + Carnosine
   carnosine synthase (EC 6.3.2.11): Gallus gallus; Homo sapiens; Mus musculus; Rattus norvegicus
   inhibitors (-): 3-Methylhistidine; N(pai)-Methyl-L-histidine
48. NAD+ + H2O + Methylimidazole acetaldehyde <-> NADH + H+ + Methylimidazoleacetic acid
49. NAD+ + H2O + Imidazole-4-acetaldehyde <-> NADH + H+ + Imidazole-4-acetate
   aldehyde dehydrogenase (NAD+) (EC 1.2.1.3): Homo sapiens ALDH2 (P05091)
50. H2O + 1-(5-Phosphoribosyl)imidazole-4-acetate <-> Phosphate + (1-Ribosylimidazole)-4-acetate
51. H2O + N-Formyl-L-glutamate <-> L-Glutamate + Formate
52. 2 NAD+ + H2O + L-Histidinal <-> 2 NADH + H+ + L-Histidine
53. H2O + Carnosine <-> L-Histidine + beta-Alanine
   beta-Ala-His dipeptidase (EC 3.4.13.20): Homo sapiens CNDP1 (Q96KN2); Rattus norvegicus
   cytosol nonspecific dipeptidase (EC 3.4.13.18): Homo sapiens; Rattus norvegicus
   activators (+): Cd2+; Mn2+
   cofactors: Mn2+
54. NADH + H+ + O2 + Imidazole-4-acetate <-> NAD+ + H2O + 4-Imidazolone-5-acetate
55. CO2 + Imidazole-4-acetate <-> H2O + Imidazol-5-yl-pyruvate
56. L-Histidine <-> CO2 + Histamine
   histidine decarboxylase (EC 4.1.1.22): Clostridium perfringens hdc (Q0TU55); Homo sapiens HDC (P19113); Lactobacillus buchneri P04193; Lactobacillus sp. hdcA (P00862); Lactobacillus sp. (strain 30a); Morganella morganii hdc (P05034); Mus musculus Hdc (P23738); Oenococcus oeni hdcA (O66000), hdcB (O66001); Rattus norvegicus Hdc (P16453)
   inhibitors (-): 1,4-Dithiothreitol; 2-Hydrazino-3-(4-imidazolyl)-propionic acid; 2-Mercaptoethanol; 3-Mercaptopropionate; Carnosine; Dithioerythritol; L-Histidine ethylester; L-Histidine methylester; N(pai)-Methyl-L-histidine; N-Acetyl-L-cysteine; S-alpha-Fluoromethylhistidine; Thioglycerol; Thioglycolate; Thiolactate; Thiomalate; alpha-Methylhistidine; beta-(2-Pyridyl)-alanine
   cofactors: Pyridoxal phosphate; Pyruvate
57. L-Histidine <-> NH3 + Urocanate
   histidine ammonia-lyase (EC 4.3.1.3): Streptomyces griseus hutH (P24221)
   inhibitors (-): D-Histidine
58. H2O + O2 + Histamine <-> NH3 + H2O2 + Imidazole-4-acetaldehyde
   diamine oxidase (EC 1.4.3.22): Lathyrus cicera

Pathway: Histidine metabolism (SABIO-RK).
Class: Amino Acid Metabolism